Relations of Homo sapiens ACTR3-AS1 in Comparative Toxicogenomics Database, through Pathway Commons

ACTR3-AS1 is affected by Aflatoxin B2 alpha [PMID 30157460]; benzo[a]pyrene [PMID 30157460]; hydroquinone [PMID 31256213].